A KEGG ortholog group

[Pathways]
* Nucleocytoplasmic transport (map03013)
* mRNA surveillance pathway (map03015)
* Spliceosome (map03040)

[Functional classification]
* KEGG Orthology (KO) > Brite Hierarchies > Protein families: genetic information processing > Messenger RNA biogenesis
* KEGG Orthology (KO) > Brite Hierarchies > Protein families: genetic information processing > Spliceosome
* Messenger RNA biogenesis > Eukaryotic type > mRNA surveillance and transport factors > Transport factors > EJC complex
* Spliceosome > Complex C > Other components > EJC/TREX

The ortholog described above: protein mago nashi
KEGG ortholog K12877
Symbol: MAGOH

[Genes in model organisms]
* Homo sapiens (human): MAGOH, MAGOHB
* Mus musculus (house mouse): Magoh, Magohb
* Drosophila melanogaster (fruit fly): mago
* Caenorhabditis elegans (nematode): mag-1
* Arabidopsis thaliana (thale cress): MAGO
* Rattus norvegicus (rat): Magoh, Magohb
* Danio rerio (zebrafish): magoh
* Schizosaccharomyces pombe (fission yeast): mnh1
* Oryza sativa japonica (Japanese rice): MAGO1, MAGO2

[Cross-references]
* TC: 3.A.18.1

[References]
* Lau CK et al. Structure of the Y14-Magoh core of the exon junction complex. Curr Biol 13:933-41 (2003) doi:10.1016/S0960-9822(03)00328-2
* Fribourg S et al. A novel mode of RBD-protein recognition in the Y14-Mago complex. Nat Struct Biol 10:433-9 (2003) doi:10.1038/nsb926
